Organism: Corynebacterium urealyticum (strain ATCC 43042 / DSM 7109)

Sub-pathway: L-isoleucine from 2-oxobutanoate
Step 2 of 4: Ketol-acid reductoisomerase (NADP(+)), gene ilvC (cu0755), UniProt B1VG26, EC 1.1.1.86
  (2R)-2,3-dihydroxy-3-methylbutanoate + NADP(+) = (2S)-2-acetolactate + NADPH + H(+) [RHEA:22068]
  (2R,3R)-2,3-dihydroxy-3-methylpentanoate + NADP(+) = (S)-2-ethyl-2-hydroxy-3-oxobutanoate + NADPH + H(+) [RHEA:13493]
  Cofactors: Mg(2+)
  Function: Involved in the biosynthesis of branched-chain amino acids (BCAA). Catalyzes an alkyl-migration followed by a ketol-acid reduction of (S)-2-acetolactate (S2AL) to yield (R)-2,3-dihydroxy-isovalerate. In the isomerase reaction, S2AL is rearranged via a Mg-dependent methyl migration to produce 3-hydroxy-3-methyl-2-ketobutyrate (HMKB). In the reductase reaction, this 2-ketoacid undergoes a metal-dependent reduction by NADPH to yield (R)-2,3-dihydroxy-isovalerate.
  Evidence for the pathway: by sequence model

Pathway: L-isoleucine biosynthesis (amino-acid biosynthesis) in Corynebacterium urealyticum (strain ATCC 43042 / DSM 7109).
